# Fuchs Endothelial Dystrophy
Organism: Homo sapiens
Source: DisGeNet, disease

Members (5):
1. AGBL1, COL8A2, SLC4A11, TCF4, ZEB1